# Adrenalone hydrochloride
KEGG drug D07560
Also called: Stryphnasal (TN)

## Properties
Formula: C9H11NO3. HCl
Exact mass: 217.0506
Mol weight: 217.65

## Efficacy
Hemostatic, Vasoconstrictor, Adrenergic receptor agonist

## Targets
ADRA1

## Pathways of the targets
cGMP-PKG signaling pathway (hsa04022)
Neuroactive ligand-receptor interaction (hsa04080)
Vascular smooth muscle contraction (hsa04270)

## Class
Cardiovascular agent
DG01456  Adrenergic receptor agonist
DG01450  alpha-Adrenergic receptor agonist
DG01448  alpha1-Adrenergic receptor agonist
DG01951  Catecholamine adrenergic receptor agonist

## Classification
Anatomical Therapeutic Chemical (ATC) classification > A ALIMENTARY TRACT AND METABOLISM > A01 STOMATOLOGICAL PREPARATIONS > A01A STOMATOLOGICAL PREPARATIONS > A01AD Other agents for local oral treatment > A01AD06 Adrenalone
Anatomical Therapeutic Chemical (ATC) classification > B BLOOD AND BLOOD FORMING ORGANS > B02 ANTIHEMORRHAGICS > B02B VITAMIN K AND OTHER HEMOSTATICS > B02BC Local hemostatics > B02BC05 Adrenalone
Drug groups > Cardiovascular agent > DG01456  Adrenergic receptor agonist > DG01450  alpha-Adrenergic receptor agonist > DG01448  alpha1-Adrenergic receptor agonist > DG00016  Adrenalone
Drug groups > Cardiovascular agent > DG01951  Catecholamine adrenergic receptor agonist > DG00016  Adrenalone
Target-based classification of drugs > G Protein-coupled receptors > Rhodopsin family > Adrenaline > ADRA1

## Comment
Catecholamine derivative
ATC code: A01AD06 B02BC05
Chemical structure group: DG00016

## Cross-references
CAS: 62-13-5
PubChem: 51091881
LigandBox: D07560
NIKKAJI: J231.269G
